Organism: Homo sapiens
Source: CORUM
Cell line: COS cells
Purification: anti tag coimmunoprecipitation
Reference: PMID 10520995

Subunits (2):
- NRP2 (neuropilin 2): Neuropilin-2
- PLXNA1 (plexin A1): Plexin-A1

Complex: PlexinA1-Nrp2 complex
Functions: nervous system development; neuron projection development
